enviPath rule 5-unsubstituted Pyrrole derivative > 5-Hydroxy-pyrrole derivative: [H:11][c:1]1[c:4][c:3][c:5]([n:9]1[H:10])-[#6:7](-[#8-:6])=[O:8]>>[H:11][#8]-[c:1]1[c:4][c:3][c:5]([n:9]1[H:10])-[#6:7](-[#8-:6])=[O:8]

[H:11][c:1]1[c:4][c:3][c:5]([n:9]1[H:10])-[#6:7](-[#8-:6])=[O:8]
[H:11][#8]-[c:1]1[c:4][c:3][c:5]([n:9]1[H:10])-[#6:7](-[#8-:6])=[O:8]